diacylglycerol biosynthesis (PUFA enrichment in oilseed) (MetaCyc pathway; reactions matched in BKMS-react)

- ethanolaminephosphotransferase (EC 2.7.8.1) [Homo sapiens CEPT1, SELENOI; Mus musculus Cept1, Selenoi; Saccharomyces cerevisiae S288C EPT1; Arabidopsis thaliana AAPT1, AAPT2]; diacylglycerol cholinephosphotransferase (EC 2.7.8.2) [Homo sapiens CEPT1, CHPT1; Mus musculus Cept1, Chpt1; Saccharomyces cerevisiae S288C CPT1, EPT1; Arabidopsis thaliana AAPT1, AAPT2]: CDP-choline + 1,2-diacyl-sn-glycerol = CMP + a phosphatidylcholine
   note: natural substrates
   ids: KEGG R01321; MetaCyc RXN-5781; SABIO-RK 1535; BRENDA BR47989
-  (EC 2.7.8): phosphatidylcholine + 1,2-diacyl-sn-glycerol = 1,2-diacyl-sn-glycerol + phosphatidylcholine
   note: natural substrates, generic
   ids: MetaCyc RXN-12386
Gene names in square brackets are Swiss-Prot proteins with that EC number.